Reactions with no subsystem in Pseudomonas putida (part 3 of 5)
Subsystem of Puchalka2008 - Genome-scale metabolic network of Pseudomonas putida (iJP815) (BioModels MODEL1507180044), a genome-scale metabolic model of Pseudomonas putida. It holds 803 reactions and 658 genes.

293. L-Aspartate:2-oxoglutarate aminotransferase (R) (IR05334)
   L-Aspartate + H+ + Prephenate => Oxaloacetate + L-Arogenate  (cytosol)
   Genes: PP1972 or PP3590

294. 2-Methylcitrate oxaloacetate-lyase (R) (IR04962)
   H2O + Oxaloacetate + Propanoyl-CoA => CoA + H+ + 2-Methylcitrate  (cytosol)
   Genes: PP2335

295. 2-Hydroxybutane-1,2,3-tricarboxylate hydro-lyase (IR02466)
   2-Methylcitrate => H2O + (Z)-But-2-ene-1,2,3-tricarboxylate  (cytosol)
   Genes: PP2338

296. (2S,3R)-3-Hydroxybutane-1,2,3-tricarboxylate hydro-lyase (RR02467)
   (2S,3R)-3-Hydroxybutane-1,2,3-tricarboxylate <=> H2O + (Z)-But-2-ene-1,2,3-tricarboxylate  (cytosol)
   Genes: PP2336

297. L-Arogenate hydro-lyase (decarboxylating) (IR00394)
   L-Arogenate => H2O + CO2 + L-Phenylalanine  (cytosol)
   Genes: PP1769

298. L-Phenylalanine,tetrahydrobiopterin:oxygen oxidoreductase(4-hydroxylating) (IR01001)
   Oxygen + L-Phenylalanine + Tetrahydrobiopterin => H2O + L-Tyrosine + Dihydrobiopterin  (cytosol)
   Genes: PP4490

299. L-Tyrosine carboxy-lyase (IR00434)
   L-Tyrosine => CO2 + Tyramine  (cytosol)
   Genes: PP2552

300. NADH:6,7-dihydropteridine oxidoreductase (IR00999)
   NADH + H+ + Dihydrobiopterin => NAD+ + Tetrahydrobiopterin  (cytosol)
   Genes: PP2432

301. L-Phenylalanine carboxy-lyase (IR00401)
   L-Phenylalanine + H+ => CO2 + Phenethylamine  (cytosol)
   Genes: PP2552

302. Prephenate hydro-lyase (decarboxylating) (IR00841)
   H+ + Prephenate => H2O + CO2 + Phenylpyruvate  (cytosol)
   Genes: PP1769

303. Phenylpyruvate:oxygen oxidoreductase (hydroxylating,decarboxylating) (IR00840)
   Oxygen + H+ + Phenylpyruvate => CO2 + 2-Hydroxyphenylacetate  (cytosol)
   Genes: PP2554 or PP3433

304. Prephenate:NAD+ oxidoreductase(decarboxylating) (IR00955)
   NAD+ + Prephenate => NADH + CO2 + 3-(4-Hydroxyphenyl)pyruvate  (cytosol)
   Genes: PP1770 and PP1769

305. 4-Hydroxyphenylpyruvate:oxygen oxidoreductase(hydroxylating,decarboxylating) (IR01445)
   Oxygen + 3-(4-Hydroxyphenyl)pyruvate => CO2 + Homogentisate  (cytosol)
   Genes: PP2554 or PP3433

306. Homogentisate:oxygen 1,2-oxidoreductase (decyclizing) (IR01443)
   Oxygen + Homogentisate => H+ + 4-Maleylacetoacetate  (cytosol)
   Genes: PP4621

307. 4-Maleylacetoacetate cis-trans-isomerase (IR01804)
   4-Maleylacetoacetate => 4-Fumarylacetoacetate  (cytosol)
   Genes: PP4619

308. 4-Fumarylacetoacetate fumarylhydrola (R) (IR05211)
   H2O + 4-Fumarylacetoacetate => H+ + Fumarate + Acetoacetate  (cytosol)
   Genes: PP4620

309. (R)-3-Hydroxybutanoate:NAD+ oxidoreductase (RR00833)
   NAD+ + (R)-3-Hydroxybutanoate <=> NADH + H+ + Acetoacetate  (cytosol)
   Genes: PP3073

310. 2-Phospho-D-glucerate hydro-lyase (RR00362)
   2-Phospho-D-glycerate <=> H2O + Phosphoenolpyruvate  (cytosol)
   Genes: PP1612

311. GTP:pyruvate O2-phosphotransferase (R) (IR07938)
   GDP + Phosphoenolpyruvate + H+ => Pyruvate + GTP  (cytosol)
   Genes: PP1362 or PP4301 Closed in the default model.

312. ATP:pyruvate O2-phosphotransferase (R) (IR07898)
   ADP + Phosphoenolpyruvate + H+ => ATP + Pyruvate  (cytosol)
   Genes: PP1362 or PP4301

313. dATP:pyruvate O2-phosphotransferase (R) (IR07969)
   Phosphoenolpyruvate + H+ + dADP => Pyruvate + dATP  (cytosol)
   Genes: PP1362 or PP4301 Closed in the default model.

314. ATP:nucleoside-diphosphate phosphatransferase (RR03591)
   ATP + dADP <=> ADP + dATP  (cytosol)
   Genes: PP0849

315. dATP:pyruvate O2-phosphotransferase (R) (IR05416)
   Phosphoenolpyruvate + H+ + dGDP => Pyruvate + dGTP  (cytosol)
   Genes: PP1362 or PP4301 Closed in the default model.

316. ATP:nucleoside-diphosphate phosphatransferase (RR01038)
   ATP + dGDP <=> ADP + dGTP  (cytosol)
   Genes: PP0849

317. dGTP triphosphohydrolase (IR01037)
   H2O + 4 H+ + dGTP => Deoxyguanosine + Triphosphate  (cytosol)
   Genes: PP2012 or PP2102

318. Orthophosphate:oxaloacetate carboxyl-lyase (phosphorylating) (R) (IR04559)
   H2O + CO2 + Phosphoenolpyruvate => Orthophosphate + Oxaloacetate + H+  (cytosol)
   Genes: PP1505

319. Phosphoenolpyruvate:D-erythrose-4-phosphateC-(1-carboxyvinyl)transferase (phosphate hydrolysing,2-carboxy-2-oxoethyl-forming) (IR01017)
   H2O + Phosphoenolpyruvate + D-Erythrose 4-phosphate => Orthophosphate + 2-Dehydro-3-deoxy-D-arabino-heptonate 7-phosphate  (cytosol)
   Genes: PP1866 or PP2324 or PP3080

320. 2-Dehydro-3-deoxy-D-arabino-heptonate 7-phosphate phosphate-lyase(cyclyzing) (IR01746)
   2-Dehydro-3-deoxy-D-arabino-heptonate 7-phosphate => Orthophosphate + 3-Dehydroquinate  (cytosol)
   Genes: PP5078

321. 3-Dehydroquinate hydro-lyase (RR01747)
   3-Dehydroquinate <=> H2O + 3-Dehydroshikimate  (cytosol)
   Genes: PP2407 or PP3003 or PP0560

322. 3-Dehydroshikimate hydro-lyase (RR03757)
   3-Dehydroshikimate <=> H2O + 3,4-Dihydroxybenzoate  (cytosol)
   Genes: PP2407 or PP3003 or PP0560

323. Protocatechuate:oxygen 4,5-oxidoreductase (decyclizing) (IR03762)
   Oxygen + H+ + 3,4-Dihydroxybenzoate => 4-Carboxy-2-hydroxymuconate semialdehyde  (cytosol)
   Genes: PP2518

324. Protocatechuate:oxygen 3,4-oxidoreductase (decyclizing) (IR03761)
   Oxygen + 3,4-Dihydroxybenzoate => 2 H+ + 3-Carboxy-cis,cis-muconate  (cytosol)
   Genes: PP4656 and PP4655

325. 2-Carboxy-2,5-dihydro-5-oxofuran-2-acetate lyase (decyclizing) (RR01898)
   2-Carboxy-2,5-dihydro-5-oxofuran-2-acetate <=> H+ + 3-Carboxy-cis,cis-muconate  (cytosol)
   Genes: PP1379

326. Shikimate:NADP+ 5-oxidoreductase (RR01358)
   NADP+ + Shikimate <=> NADPH + H+ + 3-Dehydroshikimate  (cytosol)
   Genes: PP0074 or PP2608 or PP2406 or PP3002 or PP3768

327. 2-Dehydro-3-deoxy-D-octonate-8-phosphateD-arabinose-5-phosphate-lyase (pyruvate-phosphorylating) (R) (IR06237)
   H2O + Phosphoenolpyruvate + D-Arabinose 5-phosphate => Orthophosphate + 3-Deoxy-D-manno-octulosonate 8-phosphate  (cytosol)
   Genes: PP1611 or PP1807

328. 3-Deoxy-D-manno-octulosonate-8-phosphate 8-phosphohydrolase (IR01932)
   H2O + 3-Deoxy-D-manno-octulosonate 8-phosphate => Orthophosphate + 3-Deoxy-D-manno-octulosonate  (cytosol)
   Genes: PP0956

329. CTP:3-deoxy-D-manno-octulosonate cytidylyltransferase (IR01933)
   CTP + 3-Deoxy-D-manno-octulosonate => Pyrophosphate + CMP-3-deoxy-D-manno-octulosonate  (cytosol)
   Genes: PP1902

330. (S)-Malate:NADP+ oxidoreductase(oxaloacetate-decarboxylating) (IR03534)
   NADP+ + (S)-Malate => NADPH + CO2 + Pyruvate  (cytosol)
   Genes: PP5346 or PP5085 or PP1505

331. (S)-Malate:(acceptor) oxidoreductase (IR00799)
   FAD + (S)-Malate => Oxaloacetate + FADH2  (cytosol)
   Genes: PP1251 or PP0751 or PP2925

332. Propanoyl-CoA:(acceptor) 2,3-oxidoreductase (RR00579)
   FAD + 4 H+ + Propanoyl-CoA <=> Propenoyl-CoA + FADH2  (cytosol)
   Genes: PP2437 or PP2793

333. 3-Hydroxypropionyl-CoA hydro-lyase (RR03900)
   3-Hydroxypropionyl-CoA <=> H2O + Propenoyl-CoA  (cytosol)
   Genes: PP2136 or PP3283 or PP3491 or PP2217 or PP4066 or PP1412 or PP1845 or PP4030

334. Propanoyl-CoA:acetyl-CoA C-acyltransferase (RR04042)
   Propanoyl-CoA + Chenodeoxycholoyl-CoA <=> CoA + 3alpha,7alpha-Dihydroxy-5beta-cholestanoyl-CoA  (cytosol)
   Genes: PP3280 or PP2137 or PP0582

335. 3alpha,7alpha-Dihydroxy-5beta-cholestanoyl-CoA + FAD >=<3alpha,7alpha-Dihydroxy-5beta-cholest-24-enoyl-CoA + FADH2 (IR04043)
   FAD + 3alpha,7alpha-Dihydroxy-5beta-cholestanoyl-CoA => FADH2 + 3alpha,7alpha-Dihydroxy-5beta-cholest-24-enoyl-CoA  (cytosol)
   Genes: PP3492 or PP2216 or PP0370 or PP0368 or PP3725

336. Propinol adenylate:CoA ligase (AMP-forming) (RR00581)
   CoA + Propinol adenylate <=> AMP + 2 H+ + Propanoyl-CoA  (cytosol)
   Genes: PP4702 or PP4487 or PP2351 or PP2213

337. Propanoyl-CoA:acetyl-CoA C-acyltransferase (RR03941)
   Propanoyl-CoA + Choloyl-CoA <=> CoA + 3alpha,7alpha,12alpha-Trihydroxy-5beta-24-oxocholestanoyl-CoA  (cytosol)
   Genes: PP3280 or PP2137 or PP0582

338. Propanoyl-CoA:acetyl-CoA C-acyltransferase (RR04118)
   Propanoyl-CoA + Chenodeoxyglycocholoyl-CoA <=> CoA + 3alpha,7alpha-Dihydroxy-5beta-24-oxocholestanoyl-CoA  (cytosol)
   Genes: PP3280 or PP2137 or PP0582

339. Propanoyl-CoA:carbon-dioxide ligase (ADP-forming) (IR01040)
   ATP + Propanoyl-CoA + HCO3- => ADP + Orthophosphate + H+ + (S)-2-Methyl-3-oxopropanoyl-CoA  (cytosol)
   Genes: PP4065 and PP4067

340. (R)-2,3-Dihydroxy-3-methylpentanoate hydro-lyase (IR04184)
   (R)-2,3-Dihydroxy-3-methylpentanoate => H2O + (R)-2-Oxo-3-methylpentanoate  (cytosol)
   Genes: PP5128

341. Succinyl-CoA:acetyl-CoA C-acyltransferase (R) (IR04882)
   CoA + 3-Oxoadipyl-CoA => Acetyl-CoA + Succinyl-CoA  (cytosol)
   Genes: PP3280 or PP2137 or PP1377 or PP0582

342. O3-Acetyl-L-serine acetate-lyase (adding hydrogen sulfide) (IR01775)
   H+ + Thiosulfate + O-Acetyl-L-serine => Acetate + S-Sulfo-L-cysteine  (cytosol)
   Genes: PP4571 or PP0659 or PP1654

343. D-Glyceraldehyde-3-phosphate:NAD+ oxidoreductase(phosphorylating) (RR00685)
   NAD+ + Orthophosphate + D-Glyceraldehyde 3-phosphate <=> NADH + H+ + 1,3-Bisphospho-D-glycerate  (cytosol)
   Genes: PP1009

344. ATP:3-phospho-D-glycerate 1-phosphotransferase (RR03675)
   ATP + 3-Phospho-D-glycerate <=> ADP + 1,3-Bisphospho-D-glycerate  (cytosol)
   Genes: PP4963

345. Sedoheptulose-7-phosphate:D-glyceraldehyde-3-phosphateglyceronetransferase (RR01018)
   D-Glyceraldehyde 3-phosphate + Sedoheptulose 7-phosphate <=> D-Fructose 6-phosphate + D-Erythrose 4-phosphate  (cytosol)
   Genes: PP2168

346. D-Mannose-6-phosphate ketol-isomerase (RR00465)
   D-Mannose 6-phosphate <=> D-Fructose 6-phosphate  (cytosol)
   Genes: PP4860 or PP1277

347. D-Glucose-6-phosphate ketol-isomerase (RR00464)
   D-Glucose 6-phosphate <=> D-Fructose 6-phosphate  (cytosol)
   Genes: PP4701 or PP1808

348. L-Glutamine:D-fructose-6-phosphate aminotransferase (hexoseisomerizing) (IR00461)
   L-Glutamine + D-Fructose 6-phosphate => L-Glutamate + D-Glucosamine 6-phosphate  (cytosol)
   Genes: PP5409

349. D-Glucosamine 1-phosphate 1,6-phosphomutase (R) (IR05500)
   D-Glucosamine 6-phosphate => D-Glucosamine 1-phosphate  (cytosol)
   Genes: PP4716

350. ATP:D-fructose-6-phosphate 1-phosphotransferase (IR00450)
   ATP + D-Fructose 6-phosphate => ADP + H+ + D-Fructose 1,6-bisphosphate  (cytosol) Closed in the default model.

351. D-Fructose-1,6-bisphosphate 1-phosphohydrolase (IR00455)
   H2O + D-Fructose 1,6-bisphosphate => Orthophosphate + D-Fructose 6-phosphate  (cytosol)
   Genes: PP5040

352. D-Erythrose 4-phosphate + NAD+ + H2O >=< 4-Phospho-D-erythronate +NADH + H+ (RR01016)
   H2O + NAD+ + D-Erythrose 4-phosphate <=> NADH + 2 H+ + 4-Phospho-D-erythronate  (cytosol)
   Genes: PP4964

353. 4-Phospho-D-erythronate + NAD+ >=<2-Oxo-3-hydroxy-4-phosphobutanoate + NADH (RR02347)
   NAD+ + 4-Phospho-D-erythronate <=> NADH + H+ + 2-Oxo-3-hydroxy-4-phosphobutanoate  (cytosol)
   Genes: PP2117

354. Sedoheptulose 1,7-bisphosphate D-glyceraldehyde-3-phosphate-lyase (R) (IR05396)
   4 H+ + Dihydroxyacetone phosphate + D-Erythrose 4-phosphate => Sedoheptulose 1,7-bisphosphate  (cytosol)
   Genes: PP4960

355. Indole hydro-lyase (adding indoleglycerol-phosphate) (RR01300)
   D-Glyceraldehyde 3-phosphate + Indole <=> Indoleglycerol phosphate  (cytosol)
   Genes: PP0082 and PP0083

356. Glyoxylate carboxy-lyase (dimerizing) (IR00009)
   2 Glyoxylate + H+ => CO2 + 2-Hydroxy-3-oxopropanoate  (cytosol)
   Genes: PP4297

357. (S)-2-Hydroxy-acid:oxygen 2-oxidoreductase (IR00241)
   Oxygen + Glycolate => H2O2 + Glyoxylate  (cytosol)
   Genes: PP3745

358. ATP:4-amino-5-hydroxymethyl-2-methylpyrimidine 5-phosphotransferase (IR02007)
   ATP + 4-Amino-5-hydroxymethyl-2-methylpyrimidine => ADP + H+ + 4-Amino-2-methyl-5-phosphomethylpyrimidine  (cytosol)
   Genes: PP4782

359. ATP:4-amino-2-methyl-5-phosphomethylpyrimidine phosphotransferase (IR04030)
   ATP + 4-Amino-2-methyl-5-phosphomethylpyrimidine => ADP + 2-Methyl-4-amino-5-hydroxymethylpyrimidine diphosphate  (cytosol)
   Genes: PP4782

360. 2-Methyl-4-amino-5-hydroxymethylpyrimidine-diphosphate:4-methyl-5-(2-phosphoethyl)-thiazole2-methyl-4-aminopyridine-5-methenyltransferase (IR01834)
   H+ + 4-Methyl-5-(2-phosphoethyl)-thiazole + 2-Methyl-4-amino-5-hydroxymethylpyrimidine diphosphate => Pyrophosphate + Thiamin monophosphate  (cytosol)
   Genes: PP4783 or PP1348

361. ATP:thiamin-phosphate phosphotransferase (IR00341)
   ATP + Thiamin monophosphate => ADP + Thiamin diphosphate  (cytosol)
   Genes: PP0519

362. phosphoribosylaminoimidazole carboxylase (ATP-dependent) (IR09315)
   H2O + ATP + CO2 + Aminoimidazole ribotide => ADP + Orthophosphate + 2 H+ + 1-(5-Phospho-D-ribosyl)-5-amino-4-imidazolecarboxylate  (cytosol)
   Genes: PP5335 and PP5336

363. 1-(5-Phosphoribosyl)-5-amino-4-carboxyimidazole:L-aspartate ligase(ADP-forming) (RR02510)
   ATP + L-Aspartate + 1-(5-Phospho-D-ribosyl)-5-amino-4-imidazolecarboxylate <=> ADP + Orthophosphate + H+ + 1-(5'-Phosphoribosyl)-5-amino-4-(N-succinocarboxamide)-imidazole  (cytosol)
   Genes: PP1240

364. AIRC3 (RR04371)
   1-(5-Phospho-D-ribosyl)-5-amino-4-imidazolecarboxylate <=> 5-phosphoribosyl-5-carboxyaminoimidazole  (cytosol)
   Genes: PP5336

365. Hydorogen-peroxide:hydrogen-peroxide oxidoreductase (IR00329)
   H2O2 + Methanol => 2 H2O + Formaldehyde  (cytosol)
   Genes: PP2887 or PP0115 or PP0481 or PP3668 or PP0235

366. Methanol + PQQ >=< PQQH2 + Formaldehyde (IR03599)
   PQQ + Methanol => Formaldehyde + PQQH2  (cytosol)
   Genes: PP2674

367. riboflavin synthase (IR04298)
   4-(1-D-Ribitylamino)-5-amino-2,6-dihydroxypyrimidine + 3,4-dihydroxy-2-butanone 4-phosphate => 2 H2O + Orthophosphate + 6,7-Dimethyl-8-(1-D-ribityl)lumazine  (cytosol)
   Genes: PP0517

368. 6,7-Dimethyl-8-(1-D-ribityl)lumazine:6,7-dimethyl-8-(1-D-ribityl)lumazine 2,3-butanediyltransferase (IR00048)
   2 6,7-Dimethyl-8-(1-D-ribityl)lumazine => Riboflavin + 4-(1-D-Ribitylamino)-5-amino-2,6-dihydroxypyrimidine  (cytosol)
   Genes: (PP2916 and PP0517) or (PP0515 and PP0517)

369. ATP:riboflavin 5'-phosphotransferase (IR00293)
   ATP + Riboflavin => ADP + FMN + H+  (cytosol)
   Genes: PP0602

370. ATP:FMN adenylyltransferase (IR00114)
   ATP + FMN + H+ => Pyrophosphate + FAD  (cytosol)
   Genes: PP0602

371. Phosphatidylserine synthase (Ecoli) (RR08952)
   50 L-Serine + CDPdiacylglycerol (E coli) ** <=> 50 CMP + 50 H+ + phosphatidylserine (Ecoli) **  (cytosol)
   Genes: PP4677 or PP3664

372. Phosphatidylserine decarboxylase (Ecoli) (IR08951)
   50 H+ + phosphatidylserine (Ecoli) ** => 50 CO2 + Phosphatidylethanolamine (Ecoli) **  (cytosol)
   Genes: PP4908

373. ethanolamine phosphotransferase (IR08937)
   50 CMP + 50 H+ + Phosphatidylethanolamine (Ecoli) ** => 50 CDPethanolamine + 1,2-Diacylglycerol (E.coli) **  (cytosol)

374. DAGK_EC (IR08975)
   50 ATP + 1,2-Diacylglycerol (E.coli) ** => 50 ADP + 50 H+ + phosphatidate (E.coli) **  (cytosol)
   Genes: PP2973 or PP1636

375. L-Serine hydro-lyase (deaminating) (IR00328)
   L-Serine => H2O + 2-Aminoacrylate  (cytosol)
   Genes: PP0987 or PP3144 or PP0297

376. L-serine ammonia-lyase (IR03538)
   L-Serine => Pyruvate + NH4+  (cytosol)
   Genes: PP0987 or PP3144 or PP3191 or PP4430 or PP5149 or PP0297 or PP3446

377. 5,10-Methylenetetrahydrofolate:NADP+ oxidoreductase (RR00771)
   NADP+ + 5,10-Methylenetetrahydrofolate <=> NADPH + H+ + 5,10-Methenyltetrahydrofolate  (cytosol)
   Genes: PP2265 or PP1945

378. S-Aminomethyldihydrolipoylprotein:(6S)-tetrahydrofolateaminomethyltransferase (ammonia-forming) (R) (IR08208)
   H2O + H+ + 5,10-Methenyltetrahydrofolate => 5-Formyltetrahydrofolate  (cytosol)
   Genes: PP5194 or PP0986

379. 5'-Phosphoribosylglycinamide + 5,10-Methenyltetrahydrofolate +H2O >=< 5'-Phosphoribosyl-N-formylglycinamide + Tetrahydrofolate (IR02407)
   H2O + 5,10-Methenyltetrahydrofolate + 5'-Phosphoribosylglycinamide => H+ + Tetrahydrofolate + 5'-Phosphoribosyl-N-formylglycinamide  (cytosol)
   Genes: PP1664

380. 5,10-Methenyltetrahydrofolate 5-hydrolase(decyclizing) (IR00902)
   H2O + 5,10-Methenyltetrahydrofolate => 10-Formyltetrahydrofolate  (cytosol)
   Genes: PP2265 or PP1945

381. 10-Formyltetrahydrofolate amidohydrolase (IR00597)
   H2O + 10-Formyltetrahydrofolate => Formate + H+ + Tetrahydrofolate  (cytosol)
   Genes: PP1943 or PP0327 or PP1367

382. 5-Methyltetrahydrofolate:NADP+ oxidoreductase (IR05151)
   NADH + H+ + 5,10-Methylenetetrahydrofolate => NAD+ + 5-Methyltetrahydrofolate  (cytosol)
   Genes: PP4977

383. 5,10-Methylenetetrahydrofolate:3-methyl-2-oxobutanoatehydroxymethyltransferase (IR00776)
   H2O + 3-Methyl-2-oxobutanoate + 5,10-Methylenetetrahydrofolate => Tetrahydrofolate + 2-Dehydropantoate  (cytosol)
   Genes: PP4699

384. (R)-Pantoate:NADP+ 2-oxidoreductase (RR01408)
   NADP+ + (R)-Pantoate <=> NADPH + H+ + 2-Dehydropantoate  (cytosol)
   Genes: PP1351 or PP4678 or PP2998 or PP2325

385. 5,10-Methylenetetrahydrofolate:dUMP C-methyltransferase (IR01158)
   5,10-Methylenetetrahydrofolate + dUMP => dTMP + Dihydrofolate  (cytosol)
   Genes: PP5141

386. ATP:dTMP phosphotransferase (RR01151)
   ATP + dTMP <=> ADP + dTDP  (cytosol)

387. ATP:nucleoside-diphosphate phosphatransferase (RR01150)
   ATP + dTDP <=> ADP + dTTP  (cytosol)
   Genes: PP0849

388. dTTP:alpha-D-glucose-1-phosphate thymidylyltransferase (RR01292)
   H+ + D-Glucose 1-phosphate + dTTP <=> Pyrophosphate + dTDPglucose  (cytosol)
   Genes: PP1783

389. dTDPglucose 4-epimerase (RR01720)
   2 H+ + dTDPglucose <=> dTDPgalactose  (cytosol)
   Genes: PP3129 or PP0501

390. dTDPglucose >=< 4,6-Dideoxy-4-oxo-dTDP-D-glucose + H2O (IR03486)
   dTDPglucose => H2O + 4,6-Dideoxy-4-oxo-dTDP-D-glucose  (cytosol)
   Genes: PP1785

391. 4,6-Dideoxy-4-oxo-dTDP-D-glucose >=<dTDP-4-dehydro-6-deoxy-L-mannose (RR03487)
   4,6-Dideoxy-4-oxo-dTDP-D-glucose <=> dTDP-4-dehydro-6-deoxy-L-mannose  (cytosol)
   Genes: PP0265 or PP1782

392. dTDP-4-dehydro-6-deoxy-D-glucose 3,5-epimerase (RR01605)
   H+ + 4,6-Dideoxy-4-oxo-dTDP-D-glucose <=> GDP-4-dehydro-6-deoxy-L-mannose  (cytosol)
   Genes: PP0265 or PP1782

393. dTDP-6-deoxy-L-mannose:NADP+ 4-oxidoreductase (R) (IR08488)
   NADPH + H+ + GDP-4-dehydro-6-deoxy-L-mannose => NADP+ + GDP-6-deoxy-L-mannose  (cytosol)
   Genes: PP1784

394. Thymidylate 5'-phosphohydrolase (IR03716)
   H2O + dTMP => Orthophosphate + Thymidine  (cytosol)
   Genes: PP1414 or PP1620 or PP2531

395. L-Threonine acetaldehyde-lyase (RR00446)
   L-Threonine <=> Glycine + Acetaldehyde  (cytosol)
   Genes: PP0321

396. 5-Phospho-D-ribosylamine:glycine ligase (ADP-forming) (RR02306)
   ATP + Glycine + 5-Phosphoribosylamine <=> ADP + Orthophosphate + H+ + 5'-Phosphoribosylglycinamide  (cytosol)
   Genes: PP4823

397. L-Allothreonine acetaldehyde-lyase (RR03255)
   L-Allothreonine <=> Glycine + Acetaldehyde  (cytosol)
   Genes: PP0321

398. Aminoacetic acid:oxygen oxidoreductase (deaminating) (IR00200)
   H2O + Oxygen + Glycine => H2O2 + Glyoxylate + NH4+  (cytosol)
   Genes: PP0612

399. Ethanol:NAD+ oxidoreductase (RR00448)
   NAD+ + Ethanol <=> NADH + H+ + Acetaldehyde  (cytosol)
   Genes: PP1616 or PP3839

400. Acetaldehyde:NAD+ oxidoreductase (IR00411)
   H2O + NAD+ + Acetaldehyde => NADH + Acetate + 2 H+  (cytosol)
   Genes: PP5278 or PP2589 or PP2680 or PP5258 or PP3463 or PP0545 or PP2694

401. 5-Aminopentanoate:2-oxoglutarate aminotransferase (IR01266)
   2-Oxoglutarate + 5-Aminopentanoate => L-Glutamate + 5-Oxopentanoate  (cytosol)
   Genes: PP0214

402. Glutarate-semialdehyde:NAD+ oxidoreductase (IR01347)
   H2O + NAD+ + 5-Oxopentanoate => NADH + 2 H+ + Glutarate  (cytosol)
   Genes: PP0213

403. Glutarate:CoA ligase (ADP-forming) (IR01348)
   ATP + CoA + Glutarate => ADP + Orthophosphate + Glutaryl-CoA  (cytosol)

404. Glutaryl-CoA:dihydrolipoamide S-succinyltransferase (RR01489)
   H+ + Glutaryl-CoA + Dihydrolipoamide <=> CoA + S-Glutaryldihydrolipoamide  (cytosol)
   Genes: PP4188

405. Glutaryl-CoA:(acceptor) 2,3-oxidoreductase (decarboxylating) (IR01420)
   FAD + H+ + Glutaryl-CoA => CO2 + Crotonoyl-CoA + FADH2  (cytosol)
   Genes: PP0158

406. (S)-3-Hydroxybutanoyl-CoA hydro-lyase (RR03886)
   (S)-3-Hydroxybutanoyl-CoA <=> H2O + Crotonoyl-CoA  (cytosol)
   Genes: PP2136 or PP3283 or PP3491 or PP2217 or PP4066 or PP1412 or PP1845 or PP4030

407. Butanoyl-CoA:NAD+ trans-2-oxidoreductase (RR00733)
   NAD+ + Butanoyl-CoA <=> NADH + H+ + Crotonoyl-CoA  (cytosol)
   Genes: PP4948

408. L-erythro-4-Hydroxyglutamate:2-oxoglutarate aminotransferase (IR04173)
   2-Oxoglutarate + H+ + L-erythro-4-Hydroxyglutamate => L-Glutamate + D-4-Hydroxy-2-oxoglutarate  (cytosol)
   Genes: PP3721 or PP0858 or PP4692 or PP1872

409. D-Lysine:2-oxoglutarate aminotransferase (IR09746)
   2-Oxoglutarate + D-Lysine => D-Glutamate + 6-Amino-2-oxohexanoate  (cytosol)

410. 6-Amino-2-oxohexanoate >=< delta1-Piperideine-2-carboxylate + H2O (RR02327)
   6-Amino-2-oxohexanoate <=> H2O + delta1-Piperideine-2-carboxylate  (cytosol)

411. L-Pipecolate:NAD+ 2-oxidoreductase (R) (IR05590)
   NADH + H+ + delta1-Piperideine-2-carboxylate => NAD+ + L-Pipecolate  (cytosol)
   Genes: PP3591

412. L-Pipecolate:oxygen 1,6-oxidoreductase (IR01215)
   Oxygen + L-Pipecolate => H2O2 + 2,3,4,5-Tetrahydropyridine-2-carboxylate  (cytosol)
   Genes: PP5257

413. 2,3,4,5-Tetrahydropyridine-2-carboxylate + H2O >=<L-2-Aminoadipate 6-semialdehyde (RR01284)
   H2O + 2,3,4,5-Tetrahydropyridine-2-carboxylate <=> L-2-Aminoadipate 6-semialdehyde  (cytosol)

414. L-2-Aminoadipate-6-semialdehyde:NAD+ 6-oxidoreductase (IR01758)
   H2O + NAD+ + L-2-Aminoadipate 6-semialdehyde => NADH + H+ + L-2-Aminoadipate  (cytosol)
   Genes: PP5258

415. L-2-Aminoadipate:2-oxoglutarate aminotransferase (IR01087)
   2-Oxoglutarate + H+ + L-2-Aminoadipate => L-Glutamate + 2-Oxoadipate  (cytosol)

416. 2-Oxoadipate:lipoamde 2-oxidoreductase(decarboxylating andacceptor-succinylating) (IR03796)
   NAD+ + CoA + 2-Oxoadipate => NADH + CO2 + 2 H+ + Glutaryl-CoA  (cytosol)
   Genes: PP4189

417. 2-Oxoadipate:lipoamde 2-oxidoreductase(decarboxylating andacceptor-succinylating) (IR01088)
   Lipoamide + 2-Oxoadipate => CO2 + S-Glutaryldihydrolipoamide  (cytosol)
   Genes: PP4189

418. Taurine, 2-oxoglutarate:O2 oxidoreductase (sulfite-forming) (IR02774)
   Oxygen + 2-Oxoglutarate + Taurine => CO2 + Succinate + H+ + Sulfite + Aminoacetaldehyde  (cytosol)
   Genes: PP0169 or PP0230

419. Hydrogen-sulfide:NADP+ oxidoreductase (RR00529)
   3 H2O + 3 NADP+ + Hydrogen sulfide <=> 3 NADPH + 5 H+ + Sulfite  (cytosol)
   Genes: PP0860 and PP2371

420. Putrescine:2-oxoglutarate aminotransferase (IR03607)
   2-Oxoglutarate + Putrescine => L-Glutamate + 4-Aminobutanal  (cytosol)
   Genes: PP4223

421. 4-Aminobutyraldehyde:NAD+ oxidoreductase (IR01097)
   H2O + NADP+ + 4-Aminobutanal => NADPH + 2 H+ + 4-Aminobutanoate  (cytosol)
   Genes: PP5278 or PP2589 or PP2680 or PP5258 or PP3463 or PP0545 or PP2694

422. 3-Sulfino-L-alanine:2-oxoglutarate aminotransferase (IR01516)
   2-Oxoglutarate + 2 H+ + 3-Sulfino-L-alanine => Glutamate + 3-Sulfinylpyruvate  (cytosol)
   Genes: PP3721 or PP0858 or PP4692 or PP1872

423. (5-Glutamyl)-peptide:amino-acid 5-glutamyltransferase (IR02225)
   Glutamate + 3-Cyano-L-alanine => H2O + CO2 + gamma-Glutamyl-beta-aminopropiononitrile  (cytosol)
   Genes: PP4659 or PP3535

424. Adenosyl cobyrinate hexaamide + 1-Aminopropan-2-ol >=<Adenosyl cobinamide (IR02690)
   (R)-1-Aminopropan-2-ol + Adenosyl cobyrinate hexaamide => H2O + H+ + Adenosyl cobinamide  (cytosol)
   Genes: PP1675

425. Adenosylcobyric acid:(R)-1-aminopropan-2-yl phosphate ligase (IR03493)
   ATP + D-1-Aminopropan-2-ol O-phosphate + Adenosyl cobyrinate hexaamide => ADP + Orthophosphate + 5 H+ + Adenosyl cobinamide phosphate  (cytosol)
   Genes: PP1675

426. 1-(5'-Phosphoribosyl)-5-amino-4-imidazolecarboxamide +L-Glutamate + D-erythro-1-(Imidazol-4-yl)glycerol 3-phosphate >=< N-(5'-Phospho-D-1'-ribulosylformimino)-5-amino-1-(5''-phospho-D-ribosyl)-4-imidazolecarboxamide + L-Glutamine (R) (IR06875)
   L-Glutamine + N-(5'-Phospho-D-1'-ribulosylformimino)-5-amino-1-(5''-phospho-D-ribosyl)-4-imidazolecarboxamide => L-Glutamate + H+ + D-erythro-1-(Imidazol-4-yl)glycerol 3-phosphate + 1-(5'-Phosphoribosyl)-5-amino-4-imidazolecarboxamide  (cytosol)
   Genes: PP0290 and PP0293

427. D-erythro-1-(Imidazol-4-yl)glycerol 3-phosphate hydro-lyase (IR01996)
   D-erythro-1-(Imidazol-4-yl)glycerol 3-phosphate => H2O + 3-(Imidazol-4-yl)-2-oxopropyl phosphate  (cytosol)
   Genes: PP0289

428. Carbon-dioxide:L-glutamine amido-ligase (ADP-forming,carbamate-phosphorylating) (IR00316)
   H2O + 2 ATP + L-Glutamine + HCO3- => 2 ADP + Orthophosphate + L-Glutamate + 2 H+ + Carbamoyl phosphate  (cytosol)
   Genes: PP4724 and PP4723

429. Carbamoyl-phosphate:L-aspartate carbamoyltransferase (IR03648)
   L-Aspartate + Carbamoyl phosphate => Orthophosphate + H+ + N-Carbamoyl-L-aspartate  (cytosol)
   Genes: PP4998

430. (S)-Dihydroorotate amidohydrolase (RR01103)
   H2O + (S)-Dihydroorotate <=> H+ + N-Carbamoyl-L-aspartate  (cytosol)
   Genes: PP1086 or PP4999

431. UTP:ammonia ligase(ADP-forming) (IR00314)
   H2O + ATP + L-Glutamine + UTP => ADP + Orthophosphate + L-Glutamate + CTP + 2 H+  (cytosol)
   Genes: PP1610

432. CTP aminohydrolase (IR00309)
   H2O + CTP + H+ => UTP + NH4+  (cytosol)
   Genes: PP1100

433. ATP:nucleoside-diphosphate phosphatransferase (RR00109)
   ATP + UDP <=> ADP + UTP  (cytosol)
   Genes: PP0849

434. UTP:alpha-D-glucose-1-phosphate uridylyltransferase (RR00146)
   UTP + H+ + D-Glucose 1-phosphate <=> Pyrophosphate + UDPglucose  (cytosol)
   Genes: PP3821

435. UDPglucose 4-epimerase (RR00147)
   UDPglucose <=> UDP-D-galactose  (cytosol)
   Genes: PP3129 or PP0501

436. UDPglucose:NAD+ oxidoreductase (IR00144)
   H2O + 2 NAD+ + UDPglucose => 2 NADH + 3 H+ + UDPglucuronate  (cytosol)
   Genes: PP2926

437. L-Glutamine amidohydrolase (IR00122)
   H2O + L-Glutamine => L-Glutamate + NH4+  (cytosol)
   Genes: PP2453

438. Hydrogenobyrinate + 2 L-Glutamine + 2 ATP + 2 H2O >=<Hydrogenobyrinate a,c diamide + 2 Orthophosphate + 2 L-Glutamate +2 ADP (IR02688)
   2 H2O + 2 ATP + 2 L-Glutamine + Hydrogenobyrinate => 2 ADP + 2 Orthophosphate + 2 L-Glutamate + 2 H+ + Hydrogenobyrinate a,c diamide  (cytosol)
   Genes: PP1673

439. Hydrogenobyrinate a,c diamide + Cobalt + ATP >=<Cob(II)yrinate a,c diamide + Orthophosphate + ADP (IR02691)
   H2O + ATP + Cobalt + Hydrogenobyrinate a,c diamide => ADP + Orthophosphate + Cob(II)yrinate a,c diamide  (cytosol)
   Genes: PP3507

440. L-Aspartate:L-glutamine amido-ligase (AMP-forming) (IR00318)
   H2O + ATP + L-Aspartate + L-Glutamine => Pyrophosphate + AMP + L-Glutamate + H+ + L-Asparagine  (cytosol)
   Genes: PP1750

441. L-Asparagine amidohydrolase (IR00250)
   H2O + L-Asparagine => L-Aspartate + NH4+  (cytosol)
   Genes: PP2453 or PP0495 or PP1160

442. L-Aspartic acid:oxygen oxidoreductase (deaminating) (IR00193)
   H2O + Oxygen + L-Aspartate => H2O2 + Oxaloacetate + NH4+  (cytosol)
   Genes: PP1426

443. L-Aspartate + Oxygen >=< Iminoaspartate + H2O2 (IR00246)
   Oxygen + L-Aspartate => H2O2 + Iminoaspartate  (cytosol)
   Genes: PP1426

444. L-Aspartate 1-carboxy-lyase (IR00254)
   L-Aspartate + H+ => CO2 + beta-Alanine  (cytosol)

445. (R)-Pantoate:beta-alanine ligase (AMP-forming) (IR01409)
   ATP + beta-Alanine + (R)-Pantoate => Pyrophosphate + AMP + H+ + Pantothenate  (cytosol)
   Genes: PP4700

446. ATP:pantothenate 4'-phosphotransferase (IR03881)
   ATP + Pantothenate => ADP + H+ + D-4'-Phosphopantothenate  (cytosol)

447. L-Aspartate ammonia-lyase (IR00255)
   L-Aspartate => Fumarate + NH4+  (cytosol)
   Genes: PP5338

448. ATP:L-aspartate 4-phosphotransferase (IR00245)
   ATP + L-Aspartate => ADP + 4-Phospho-L-aspartate  (cytosol)
   Genes: PP4473

449. L-Aspartate-4-semialdehyde:NADP+ oxidoreductase (phosphorylating) (RR03822)
   NADP+ + Orthophosphate + L-Aspartate 4-semialdehyde <=> NADPH + H+ + 4-Phospho-L-aspartate  (cytosol)
   Genes: PP1992 or PP1989

450. Nicotinate-nucleotide:dimethylbenzimidazolephospho-D-ribosyltransferase (IR02308)
   Nicotinate D-ribonucleotide + Dimethylbenzimidazole => H+ + Nicotinate + N1-(5-Phospho-alpha-D-ribosyl)-5,6-dimethylbenzimidazole  (cytosol)
   Genes: PP1679

451. D-Glyceraldehyde:NAD+ oxidoreductase (IR00973)
   H2O + NAD+ + D-Glyceraldehyde => NADH + 2 H+ + D-Glycerate  (cytosol)
   Genes: PP5278 or PP2589 or PP2680 or PP5258 or PP3463 or PP0545 or PP2694

452. D-Glycerate:NADP+ 2-oxidoreductase (RR03641)
   NAD+ + D-Glycerate <=> NADH + H+ + Hydroxypyruvate  (cytosol)
   Genes: PP4300 or PP0762

453. Hydroxypyruvate ketol-isomerase (IR03645)
   Hydroxypyruvate => 2-Hydroxy-3-oxopropanoate  (cytosol)
   Genes: PP4298

454. ATP:(R)-glycerate 3-phosphotransferase (IR03677)
   ATP + D-Glycerate => ADP + H+ + 3-Phospho-D-glycerate  (cytosol)
   Genes: PP3178

455. 2-Phospho-D-glycerate 2,3-phosphomutase (RR03681)
   2-Phospho-D-glycerate <=> 3-Phospho-D-glycerate  (cytosol)
   Genes: PP1777 or PP3578 or PP5056 or PP5288

456. 3-Phospho-D-glycerate:NAD+ 2-oxidoreductase (RR03676)
   NAD+ + 3-Phospho-D-glycerate <=> NADH + H+ + 3-Phosphonooxypyruvate  (cytosol)
   Genes: PP5155 or PP2533

457. G3PD5 (IR04362)
   sn-Glycerol 3-phosphate + Ubiquinone-8 => Dihydroxyacetone phosphate + Ubiquinol-8  (cytosol)
   Genes: PP1073

458. sn-Glycerol-3-phosphate:(acceptor) 2-oxidoreductase (IR00523)
   FAD + sn-Glycerol 3-phosphate => Dihydroxyacetone phosphate + FADH2  (cytosol)
   Genes: PP1073

459. Phosphatidic acid synthase (Ecoli) - mod (IR10114)
   50 sn-Glycerol 3-phosphate + 2 Myristoyl-ACP (n-C14:0ACP) + 36 Palmitoyl-ACP (n-C16:0ACP) + 5 cis-7-tetradecenoyl-acp + 7 cis-9-hexadecenoyl-acp + 50 cis-11-octadecenoyl-acp => 100 acyl carrier protein + phosphatidate (E.coli) **  (cytosol)

460. ATP:CMP phosphotransferase (RR00268)
   ATP + CMP <=> ADP + CDP  (cytosol)
   Genes: PP1771

461. RNDR3 (IR04343)
   CDP + Reduced thioredoxin => H2O + dCDP + Oxidized thioredoxin  (cytosol)
   Genes: PP1179 and PP1177